# (Ac)2-L-Lys-D-Ala-D-Ala
KEGG compound C03326
Also called: (Ac)2-L-lysyl-D-alanyl-D-alanine

[Properties]
- Formula: C16H28N4O6
- Exact mass: 372.2009
- Mol weight: 372.42

[Cross-references]
- PubChem: 6174
- ChEBI: 270
- NIKKAJI: J523.160D
